Signaling hypoxia by hypoxia-inducible factor protein hydroxylases: a historical overview and future perspectives.
Signaling hypoxia by hypoxia-inducible factor protein hydroxylases: a historical overview and future perspectives. Tammie Bishop, et al. Hypoxia (Auckl). 2014;2:197-213. PMC5045067, Figure 1

Dual regulation of hypoxia-inducible factor (HIF)-α by oxygen-dependent prolyl and asparaginyl hydroxylation.Notes: In the presence of oxygen, prolyl hydroxylase domain (PHD) enzymes and factor inhibiting HIF (FIH) hydroxylate two proline (P) and one asparaginyl (N) residues, respectively. Hydroxylated proline residues (P-OH) target HIF-α for proteasomal degradation by enabling recognition by the von Hippel-Lindau tumor suppressor protein (pVHL) product, an ubiquitin E3 ligase. Proline hydroxylation is inhibited in the presence of modest hypoxia, allowing HIF-α to escape proteolytic destruction and form a transcription factor in complex with HIF-β. More severe hypoxia results in the inhibition of hydroxylation of the asparaginyl residue (N-OH), allowing for the recruitment of the transcriptional co-activators p300/CREB (cAMP-response-element-binding protein) binding protein to enhance HIF-mediated gene transcription. Reactive oxygen species (ROS) can act at multiple points to modulate the HIF hydroxylase pathway: for example, by inhibiting FIH (and to a lesser extent, PHD enzymes) as well as by enhancing HIF-α transcription and translation.Abbreviations: PAS, PER-AHR/ARNT-SIM; PER, period circadian protein; AHR, aryl-hydrocarbon receptor; ARNT, aryl-hydrocarbon-receptor nuclear translocator; SIM, single-minded protein; bHLH, basic-helix-loop-helix; 2-OG, 2-oxoglutarate.
